Complex: PARD3-PARD6A-PRKCI complex
Organism: Canis lupus familiaris
Source: CORUM 5.0

Subunits:
1. PARD3
2. PARD6A
3. PRKCI